Reaction: NAD+ + Quinate <-> NADH + H+ + 3-Dehydroquinate (SABIO-RK)

Escherichia coli: quinate/shikimate dehydrogenase (EC 1.1.1.282).
  NAD+ + Quinate => NADH + 3-Dehydroquinate + H+; rate law Michaelis-Menten; pH 9, 20 °C; kcat/Km(NAD+) 7717 M^-1 s^-1, Km(NAD+) 1.84e-05 ± 2.9e-06 M, kcat 1.42e+05 ± 5000 s^-1
Escherichia coli: quinate/shikimate dehydrogenase (EC 1.1.1.282), ydiB (P0A6D5). Source: Structures of shikimate dehydrogenase AroE and its Paralog YdiB. A common structural framework for different activities (PMID 12637497).
  Quinate + NAD+ => NADH + 3-Dehydroquinate + H+; rate law Michaelis-Menten; pH 9, 20 °C; concentration(Quinate) 0.005 M, concentration(NAD+) 0.000125 to 0.004 M, kcat 0.05 s^-1, concentration(unknown compound) 4e-08 M, Km(NAD+) 0.000116 M
  Quinate + NAD+ => H+ + NADH + 3-Dehydroquinate; rate law Michaelis-Menten; pH 9, 20 °C; kcat 0.05 s^-1, Km(Quinate) 4.1e-05 M, concentration(Quinate) 0.000125 to 0.004 M, concentration(NAD+) 0.005 M, concentration(unknown compound) 4e-08 M
Escherichia coli: quinate/shikimate dehydrogenase (EC 1.1.1.282), ydiB (P0A6D5). Source: Site-directed mutagenesis of the active site region in the Quinate/Shikimate 5-Dehydrogenase YdiB of Escherichia coli (PMID 15596430).
  Quinate + NAD+ => NADH + H+ + 3-Dehydroquinate; rate law Michaelis-Menten; pH 9, 20 °C; kcat/Km(Quinate) 1.242e+04 M^-1 s^-1, kcat 1.13e+05 ± 2000 s^-1, Km(Quinate) 9.1e-06 ± 1.1e-06 M
  NAD+ + Quinate => 3-Dehydroquinate + H+ + NADH
  Quinate + NAD+ => H+ + 3-Dehydroquinate + NADH
  NAD+ + Quinate => NADH + H+ + 3-Dehydroquinate
  Quinate + NAD+ => NADH + H+ + 3-Dehydroquinate